Caption: Orexin signaling pathways in mammalian (a) and avian species (b). “?” means that the downstream mediators are still not known or not well defined. Clear connections have been made to the link between orexin and the activation of energy sensing AMPK within the central nervous system of mammals. This provides a basis for connecting feeding behavior with orexin. Additionally, the ERK1/2 and Akt signaling pathways have been seen in hepatic response to orexin, inducing diverse cellular responses. While the main mechanism of action has yet to be determined, adipose tissue is shown to increase cytokines and other factors in response to orexin. In avian species, the ERK1/2 pathway has also been implicated in the liver response to orexin. Several mitochondrial related genes were shown to respond to orexin in avian muscle, but the direct mechanism of impact has yet to be elucidated. Culpable molecular signaling pathways have yet to be discovered in the avian central nervous system and adipose tissue response to orexin. AKT—Ak strain transforming kinase; AMPK—adenosine monophosphate-activated protein kinase; BAT—brown adipose tissue; CaMKKβ—Calcium/Calmodulin dependent protein kinase; cAMP—cyclic adenosine monophosphate; cORX-R1; chicken orexin receptor 1; cORX-R2—chicken orexin receptor 2; CREB—cAMP-response element binding protein; ERK1/2—extracellular-signal-regulated kinase 1/2; NFκB—nuclear factor kappa light chain enhancer of activated B cells; ORX-A—orexin-A; ORX-B—orexin-B; OXR1—orexin receptor 1; OXR2—orexin receptor 2; PKA—protein kinase A; PKC—protein kinase C; PLC—phospholipase C; P38—mitogen-associated protein kinase 38; WAT—white adipose tissue.
Paper: Avian Orexin: Feed Intake Regulator or Something Else?. Alison Ramser, et al. Vet Sci. 2022 Mar;9(3):112. PMC8950792, F2
Pathway figure: Avian Orexin: Feed Intake Regulator or Something Else?
